Automatic matches of the figure's words to Homo sapiens gene names (unchecked): GEM, CDK2, ATM, ATR, FAS, BID, CASP3, PIGS, PRY, PTEN

Caption: Red and green represent up-regulated and down-regulated genes, individually. The regulation extents are based on the color grade.
Paper: A Comparative Transcriptomic Analysis of Uveal Melanoma and Normal Uveal Melanocyte. Jianhong An, et al. PLoS One. 2011;6(1):e16516. PMC3030591, F7
Pathway figure: Comparative Transcriptomic Analysis of Uveal Melanoma and Normal Uveal Melanocyte
